Organism: Shewanella baltica (strain OS195)

Sub-pathway: UMP from uracil
Step 1 of 1: Uracil phosphoribosyltransferase, gene upp (Sbal195_1774), UniProt A9KY39, EC 2.4.2.9
  UMP + diphosphate = 5-phospho-alpha-D-ribose 1-diphosphate + uracil [RHEA:13017]
  Cofactors: Mg(2+)
  Regulation: Allosterically activated by GTP.
  Evidence for the pathway: by sequence model

Sub-pathway: UMP from uridine
Step 1 of 1: Uridine kinase, gene udk (Sbal195_2576), UniProt A9L4F4, EC 2.7.1.48
  uridine + ATP = UMP + ADP + H(+) [RHEA:16825]
  cytidine + ATP = CMP + ADP + H(+) [RHEA:24674]
  Location: Cytoplasm
  Evidence for the pathway: by sequence model

Pathway: UMP biosynthesis via salvage pathway (pyrimidine metabolism) in Shewanella baltica (strain OS195).
